MIBiG BGC0001791: sunshinamide

Organism: Gynuella sunshinyii YC6258 (NCBI taxon 1445510)
Biosynthetic class: NRPS, Type I
Locus: NZ_CP007142.1, positions 5526779-5556971
Annotation: completeness unknown, quality questionable.

Compounds
sunshinamide

Genes, in cluster order
YC6258_RS23045 (WP_044618975.1; 165 aa, + strand): GNAT family N-acetyltransferase
YC6258_RS23050 (WP_052830521.1; 632 aa, - strand): methyl-accepting chemotaxis protein. predicted role: other
YC6258_RS23055 (WP_044618976.1; 168 aa, + strand): TRAP transporter small permease subunit
YC6258_RS23060 (WP_044618977.1; 440 aa, + strand): TRAP transporter large permease subunit
dctP (YC6258_RS23065, WP_044618978.1; 347 aa, + strand): TRAP transporter substrate-binding protein DctP
xrtE (YC6258_RS23070, WP_052830522.1; 547 aa, + strand): exosortase E/protease, VPEID-CTERM system. predicted role: biosynthetic, additional; domains Abi; EC 3.4.22.-
YC6258_RS23075 (WP_044618979.1; 3869 aa, + strand): non-ribosomal peptide synthetase. predicted role: biosynthetic; domain order Condensation_Starter - AMP-binding - PCP - Epimerization - TIGR01720 - Condensation_DCL - AMP-binding - PCP - Condensation_LCL - AMP-binding - PCP - Thioesterase
YC6258_RS23080 (WP_044620356.1; 298 aa, + strand): NAD(P)/FAD-dependent oxidoreductase. predicted role: biosynthetic, additional; domains Pyr_redox_2
YC6258_RS23085 (WP_169749014.1; 212 aa, + strand): transporter substrate-binding domain-containing protein. predicted role: biosynthetic, additional
YC6258_RS23090 (WP_169749015.1; 294 aa, + strand): UbiA family prenyltransferase
YC6258_RS23095 (WP_044618982.1; 876 aa, + strand): aminotransferase class III-fold pyridoxal phosphate-dependent enzyme. predicted role: biosynthetic, additional; domain order Aminotran_3
YC6258_RS23100 (WP_044618983.1; 904 aa, + strand): PEP/pyruvate-binding domain-containing protein. predicted role: biosynthetic, additional; domains PPDK_N

Assembly line
Modules named Unk have no recorded position, so they may be out of order or listed twice.
Module Unk01 on YC6258_RS23075 (NRPS type1): adenylation selecting phenylalanine [Structure-based inference; Sequence-based prediction]
Module Unk02 on YC6258_RS23075 (NRPS type1): adenylation selecting cysteine [Structure-based inference; Sequence-based prediction]
Module Unk03 on YC6258_RS23075 (NRPS type1): adenylation selecting cysteine [Structure-based inference; Sequence-based prediction]

References: PMID 30025185